Almitrine
KEGG drug group DG01120

Members
  D07126  Almitrine (INN)
  D02822  Almitrine mesylate (USAN)

Comment
  ATC code: R07AB07
